TMEM9 (transmembrane protein 9)
Signalling relations curated in SPIKE. Organism: Homo sapiens.

Interacts with: TMEM230 (IP) [PMID 16169070]